# Etnk1, ethanolamine kinase 1 (Rattus norvegicus)

Lipid-related gene in the LIPID MAPS Proteome Database (LMP013351). Gene ID 312828. UniProt D3ZXB8.

Map Location: 4q44
KEGG pathways: Glycerophospholipid metabolism; Metabolic pathways; Phosphatidylethanolamine (PE) biosynthesis, ethanolamine => PE
Reactome pathways: Glycerophospholipid biosynthesis; Metabolism; Metabolism of lipids and lipoproteins; Phospholipid metabolism; Synthesis of PE
GO function: ethanolamine kinase activity (IEA)
GO component: membrane (IEA)
Domains: Protein kinase-like domain